# SLC30A1
Organism: Homo sapiens
Identifier: Q9Y6M5
Protein name: Proton-coupled zinc antiporter SLC30A1

Regulation collected from pathway and interaction resources:
- MTF1 (Metal regulatory transcription factor 1) induces transcription of SLC30A1 [ExTRI, NTNU.Curated; PMID 10952993, 12716893]

Intercellular roles and location: cell surface, extracellular, intracellular, plasma membrane, receptor, transmembrane, transporter